Grpel1 (MGI:MGI:1334417)
GO-CAM causal activity model. Organism: Mus musculus.

Other statements:
- Grpel1 (located in mitochondrion (part of brain)) [PMID 14651853]
- Grpel1 (located in mitochondrion (part of heart)) [PMID 14651853]
- Grpel1 (located in mitochondrion (part of liver)) [PMID 14651853]
- Grpel1 (located in mitochondrion (part of metanephros)) [PMID 14651853]
- Grpel1 (located in mitochondrion) [PMID 18614015]